Organism: Pseudomonas aeruginosa PAO1
Location: Cytoplasmic Membrane
General function: detection of visible light, protein-chromophore linkage, regulation of transcription, DNA-templated, signal transduction
Specific function: phosphorelay sensor kinase activity, protein binding, signal transducer activity

## Gene Ontology
Component: membrane
Function: phosphorelay sensor kinase activity; protein binding; signal transducer activity
Process: detection of visible light; protein-chromophore linkage; regulation of transcription, DNA-templated; signal transduction

Protein: bacterial phytochrome, BphP (bphP, PA4117)